Type: small molecule
Organism: Homo sapiens

Targets:
[this small molecule] up-regulates the activity of M2_polarization (phenotype) (indirect). PMID 25386178, PMID 24669294

Regulator: L-ornithine
Identifier: CHEBI:15729